Relations between molecules in a Homo sapiens pathway from PathBank.
These relations were computed from reaction records, so a cited paper may support only one of the underlying steps.

Each of water, carbon dioxide is consumed under control of CA1 [PMID 7574487, 11101628, 11172051, 11676494, 14600151].
water is used to produce hydron; hydrogencarbonate [PMID 7011879, 7574487, 7672338, 10677517, 10938543, 11101628 and 10 more].
carbon dioxide is used to produce hydron; hydrogencarbonate [PMID 120192, 234739, 1311094, 1554744, 2111324, 2169869 and 48 more].
CA1 controls production of hydron; hydrogencarbonate [PMID 7574487, 11101628, 11172051, 11676494, 14600151].
water reacts with carbon dioxide [PMID 7011879, 7574487, 7672338, 10677517, 10938543, 11101628 and 10 more].
dihydrogen reacts with 5-methoxy-2-\{[(4-methoxy-3,5-dimethylpyridin-2-yl)methyl]sulfinyl\}-1H-benzimidazole.
CLCNKA controls transport of the chemical chloride [PMID 1315307, 1321750, 1379744, 1664410, 1849271, 2155780 and 47 more].
CLIC2 controls transport of the chemical chloride.
Found in complexes with one another: ATP4A, ATP4B [PMID 14681455, 17255364, 19064992].

Genes (5): ATP4A, ATP4B, CA1, CLCNKA, CLIC2
Small molecules (7): 5-methoxy-2-\{[(4-methoxy-3,5-dimethylpyridin-2-yl)methyl]sulfinyl\}-1H-benzimidazole; carbon dioxide; chloride; dihydrogen; hydrogencarbonate; hydron; water

Pathway: Omeprazole Action Pathway